BLOC1S1: innate immunity interactions
Curated in InnateDB. Organism: Homo sapiens.

APP physically associates with BLOC1S1 (physical association). protein array, PMID 21832049